Mouse Ext1 PMID:18480751
GO-CAM causal activity model. Organism: Mus musculus.
Gene products: Ext1

Activities in causal order:
1. activity of Ext1 [mutant phenotype: PMID 18480751]
   is causally upstream of or within vacuole organization [mutant phenotype: PMID 18480751]
2. activity of Ext1 [mutant phenotype: PMID 18480751]
   is causally upstream of or within, positive effect (+) cell morphogenesis [mutant phenotype: PMID 18480751] (podocytes)
3. activity of Ext1 [mutant phenotype: PMID 18480751]
   is causally upstream of or within, positive effect (+) step 4 (podocyte differentiation) [mutant phenotype: PMID 18480751]
4. podocyte differentiation
   part of: glomerulus development [PMID 18480751]
5. activity of Ext1 [mutant phenotype: PMID 18480751]
   is causally upstream of or within, positive effect (+) heparin proteoglycan biosynthetic process [mutant phenotype: PMID 18480751] (in podocytes)
6. activity of Ext1 [mutant phenotype: PMID 18480751]
   is causally upstream of or within step 7 (glomerular basement membrane development) [mutant phenotype: PMID 18480751]
7. glomerular basement membrane development
   part of: glomerulus development [PMID 18480751]